A biochemical reaction

[Equation]
Geraniol <=> (+)-Linalool

[Compounds]
  Geraniol (C01500, C10H18O)
  (+)-Linalool (C11389, C10H18O)

[Substrate-product pairs]
  Geraniol / (+)-Linalool (RC02837)

[Pathways]
  Monoterpenoid biosynthesis (map00902)
  Biosynthesis of secondary metabolites (map01110)

Name of this reaction: geraniol hydroxymutase
KEGG reaction R09708

[Enzymes]
  geraniol isomerase (EC 5.4.4.4)

[Orthologs]
  linalool dehydratase / geraniol isomerase (ldi, K20614)

[Cross-references]
  RHEA: 30718
